Organism: Synechococcus sp. (strain CC9902)

Sub-pathway: AMP from IMP
Step 1 of 2: Adenylosuccinate synthetase, gene purA (Syncc9902_1667), UniProt Q3AWR7, EC 6.3.4.4
  IMP + L-aspartate + GTP = N(6)-(1,2-dicarboxyethyl)-AMP + GDP + phosphate + 2 H(+) [RHEA:15753]
  Cofactors: Mg(2+)
  Location: Cytoplasm
  Evidence for the pathway: by sequence model

Pathway: AMP biosynthesis via de novo pathway (purine metabolism) in Synechococcus sp. (strain CC9902).
